nitroethane degradation (MetaCyc pathway; reactions matched in BKMS-react)

1. nitroethane + H2O + O2 = acetaldehyde + nitrite + H2O2
   enzyme: nitronate monooxygenase (EC 1.13.12.16) [Saccharomyces cerevisiae S288C YJR149W]; nitroalkane oxidase (EC 1.7.3.1)
   note: natural substrates
   ids: KEGG R00799; MetaCyc NITROETHANE-OXIDASE-RXN; SABIO-RK 1144; BRENDA BS260600
Gene names in square brackets are Swiss-Prot proteins with that EC number.